(21S)-21,22-epoxypolypoda-8(26)-13,17-trien-3beta-ol (cpd31918) in ModelSEED biochemistry

formula C30H50O2, charge 0, mass 442.724; SMILES C=C1CC[C@H]2C(C)(C)[C@@H](O)CC[C@]2(C)[C@H]1CC/C=C(\C)CC/C=C(\C)CC[C@@H]1OC1(C)C; InChIKey YOXYJGZFQYXPHZ-AEBUGLRVSA-N

Synonyms: (2S,4aR,5S,8aR)-5-{(3E,7E)-10-[(2S)-3,3-dimethyloxiran-2-yl]-4,8-dimethyldeca-3,7-dien-1-yl}-1,1,4a-trimethyl-6-methylidenedecahydronaphthalen-2-ol; polypoda-8(26),13,17-trien-21,22-epoxy-3beta-ol; pre-alpha-onocerin

MetaCyc CPD-20474; ChEBI 138305

Formed in:
- (3S,22S)-2,3:22,23-diepoxy-2,3,22,23-tetrahydrosqualene => (21S)-21,22-epoxypolypoda-8(26)-13,17-trien-3beta-ol (rxn41186, EC 5.4.99.65)
Consumed in:
- (21S)-21,22-epoxypolypoda-8(26)-13,17-trien-3beta-ol => 8,14-secogammacera-8(26),14(27)-diene-3beta,21alpha-diol (rxn43526, EC 5.4.99.66)